citCDEFXG
Escherichia coli K-12 MG1655, RegulonDB 14.5

Location: 646631-651856, reverse strand
Promoter sequences: the transcription start is the capital letter

Genes in order:
1. citC (b0618): citrate lyase synthetase
2. citD (b0617): citrate lyase acyl carrier protein
3. citE (b0616): citrate lyase β subunit
4. citF (b0615): citrate lyase α subunit
5. citX (b0614): apo-citrate lyase phosphoribosyl-dephospho-CoA transferase
6. citG (b0613): triphosphoribosyl-dephospho-CoA synthase

Transcription units:
- citC, citD, citE, citF, citX, citG, from promoter citCp1, start -96 from citC, sequence ccgaaatactccttaggatgtatagcgaaaggagaaaaagatatacctcgatcaccccctTtctcccaagtgaaaataaaa; activated by DpiA-phosphorylated; repressed by ArcA-phosphorylated. Weak evidence, PMID 22101843, 18997424.
- citC, citD, citE, citF, citX, citG, from promoter citCp2, start -183 from citC, sequence tttcgtaattacattaattaaaaaacttaaaatcattaaataaataaaaaaccactaactCtatgtgaaataaatcaaaat; activated by DpiA-phosphorylated; repressed by NarL-phosphorylated, CRP-cyclic-AMP, FNR. Weak evidence, PMID 22101843, 18997424.
